C1x-C5x:*-O5x:C1x+C1y-C1x+C1y
KEGG reaction class RC02079 (atom-type changes at the reaction centre, the different atoms and the matched atoms)

Substrate-product pairs:
  Teasterone / 6-Deoxoteasterone
  3-Dehydroteasterone / 3-Dehydro-6-deoxoteasterone
  Typhasterol / 6-Deoxotyphasterol
  Castasterone / 6-Deoxocastasterone

Reactions:
  6-Deoxoteasterone + 2 Oxygen + 2 [Reduced NADPH---hemoprotein reductase] <=> Teasterone + 3 H2O + 2 [Oxidized NADPH---hemoprotein reductase] (R07455)
  3-Dehydro-6-deoxoteasterone + 2 Oxygen + 2 [Reduced NADPH---hemoprotein reductase] <=> 3-Dehydroteasterone + 3 H2O + 2 [Oxidized NADPH---hemoprotein reductase] (R07457)
  6-Deoxotyphasterol + 2 Oxygen + 2 [Reduced NADPH---hemoprotein reductase] <=> Typhasterol + 3 H2O + 2 [Oxidized NADPH---hemoprotein reductase] (R07458)
  6-Deoxocastasterone + 2 Oxygen + 2 [Reduced NADPH---hemoprotein reductase] <=> Castasterone + 3 H2O + 2 [Oxidized NADPH---hemoprotein reductase] (R10669)

Pathways:
  Brassinosteroid biosynthesis (rn00905)

Orthologs:
  brassinosteroid 6-oxygenase [EC:1.14.14.179] (K09590)
  brassinosteroid 6-oxygenase / brassinolide synthase [EC:1.14.14.179 1.14.14.180] (K12640)
